Reactions and enzymes of one metabolic pathway
1. thiosulfate + thiol = sulfite + hydrogen sulfide + disulfide + H+
   enzyme: thiosulfate-thiol sulfurtransferase (EC 2.8.1.3) [Homo sapiens TSTD1]
   note: The official EC reaction specifies |FRAME: GLUTATHIONE| as the electron donor. However, most publications specify that the enzyme can use many different organic thiols as electron donors, and that |FRAME: GLUTATHIONE| is most likely not the in vivo donor (for example, |CITS: [6849932][3309558]|.; natural substrates
   ids: MetaCyc RXN-8202
Gene names in square brackets are Swiss-Prot proteins with that EC number.

Pathway: thiosulfate disproportionation I (thiol-dependent) (MetaCyc pathway; reactions matched in BKMS-react)